Regulon: cg0196 regulon
Organism: Corynebacterium glutamicum ATCC 13032
Source: CoryneRegNet 7

Repressed targets (14):
Operon starting at cg0197
  - cg0198: experimental, PMID 23873914
  - msmA (cg0199): experimental, PMID 23873914
  - iolD (cg0202): experimental, PMID 23873914
  - iolE (cg0203): experimental, PMID 23873914
  - iolG (cg0204): experimental, PMID 23873914
  - iolH (cg0205): experimental, PMID 23873914
  - iolB (cg0201): experimental, PMID 23873914
  - iolC (cg0197): site tgtcatgaca and tgtcctgaca, experimental, PMID 23873914
- cg0206: experimental, PMID 23873914
- cg0207: experimental, PMID 23873914
- cg0196: site tgtcctaaca and ggtcataacg and tgatctgaca and ggggttaaca, experimental, PMID 23873914
- cg0210: predicted
- pck (cg3169): site acacttaaca, experimental, PMID 22366416, 23873914
- cg0223: site gtacataaca and tgacgggaca, experimental, PMID 23873914
